Organism: Homo sapiens

Regulation collected from pathway and interaction resources:
1. E2F4 (Transcription factor E2F4) regulates transcription of [this gene product] [HTRIdb; PMID 17531812]
2. Binding partners, no direction known: IL27RA [HINT, HuRI; PMID 33961781]; SGCB [HINT, HuRI; PMID 33961781]

Intercellular roles and location: ecm, extracellular, intracellular, transmembrane, transmembrane predicted

Target: BRICD5
Identifier: Q6PL45
Protein name: BRICHOS domain-containing protein 5